Simplified schematic of the canonical Notch signaling pathway
Haploinsufficiency of the NOTCH1 Receptor as a Cause of Adams-Oliver Syndrome with Variable Cardiac Anomalies. Laura Southgate, et al. Circ Cardiovasc Genet. ;8(4):572-581. PMC4545518, F6

Simplified schematic of the canonical Notch signaling pathway. (A) The EGF-repeat domain of Notch is known to be glycosylated by EOGT in mammalian cells. Activation of the Notch signaling cascade is initiated by the binding of one of five ligands through direct contact of adjacent cells. (B) Ligand activation leads to cleavage and release of NICD, which translocates to the nucleus to form an active transcriptional complex with RBPJ, mastermind (MAML) and transcriptional co-activators (CoA). (C) In the absence of Notch activation, RBPJ complexes with co-repressor proteins (CoR) to repress transcription of downstream genes. Mutations in EOGT and RBPJ have previously been identified in AOS.

Automatic matches of the figure's words to Homo sapiens gene names (unchecked): JAG1, EOGT, GNE, HEY1, HES1, RBPJ
